Pathway: malonyl-CoA biosynthesis
Organism: Enterococcus faecalis (strain ATCC 700802 / V583)

Class: Lipid metabolism

Sub-pathway: malonyl-CoA from acetyl-CoA
Step 1 of 1: Acetyl-coenzyme A carboxylase carboxyl transferase subunit alpha, gene accA (EF_2875), UniProt Q830B5, EC 2.1.3.15
  N(6)-carboxybiotinyl-L-lysyl-[protein] + acetyl-CoA = N(6)-biotinyl-L-lysyl-[protein] + malonyl-CoA [RHEA:54728]
  Location: Cytoplasm
  Evidence for the pathway: by sequence model
Step 1 of 1: Acetyl-coenzyme A carboxylase carboxyl transferase subunit beta, gene accD (EF_2876), UniProt Q830B4, EC 2.1.3.15
  N(6)-carboxybiotinyl-L-lysyl-[protein] + acetyl-CoA = N(6)-biotinyl-L-lysyl-[protein] + malonyl-CoA [RHEA:54728]
  Cofactors: Zn(2+)
  Location: Cytoplasm
  Function: Component of the acetyl coenzyme A carboxylase (ACC) complex. Biotin carboxylase (BC) catalyzes the carboxylation of biotin on its carrier protein (BCCP) and then the CO(2) group is transferred by the transcarboxylase to acetyl-CoA to form malonyl-CoA.
  Evidence for the pathway: by sequence model
